Map3k7: innate immunity interactions
Curated in InnateDB. Organism: Mus musculus.

Complex of 10 interactors (physical association). anti bait coimmunoprecipitation, macrophage, bone marrow, PMID 19898473
Complex of 7 interactors (physical association). anti bait coimmunoprecipitation, macrophage, ascites, PMID 19898473
Complex of 8 interactors (physical association). anti bait coimmunoprecipitation, macrophage, bone marrow, PMID 19898473
Map3k7 interacts with Camk2a (physical association). pull down, macrophage, ascites, PMID 18818394; coimmunoprecipitation, macrophage, ascites, PMID 18818394
Map3k7 interacts with Dazap2 (physical association). anti tag coimmunoprecipitation, epithelial cell, embryonic kidney cell line, PMID 18762249
Map3k7 interacts with Ikbkb (physical association). coimmunoprecipitation, epithelial cell, breast adenocarcinoma cell line, PMID 18316610
Map3k7 interacts with Mapkbp1 (physical association). anti tag coimmunoprecipitation, fibroblast, kidney cell line, PMID 19385034
Map3k7 interacts with Ppp6c (physical association). anti bait coimmunoprecipitation, fibroblast, dermis, PMID 19955178
Map3k7 interacts with Ror2 (physical association). anti tag coimmunoprecipitation, epithelial cell, embryonic kidney cell line, PMID 18762249; in-gel kinase assay, PMID 18762249
Map3k7 interacts with Ror2 (physical association; Map3k7 as enzyme, Ror2 as enzyme target). anti tag coimmunoprecipitation, epithelial cell, embryonic kidney cell line, PMID 18762249; in-gel kinase assay, PMID 18762249
Map3k7 interacts with Tgfbr1 (physical association). coimmunoprecipitation, mesangial cell, PMID 19556242
Map3k7 interacts with Tgfbr2 (physical association). coimmunoprecipitation, mesangial cell, PMID 19556242
Map3k7 interacts with Tiprl (physical association). coimmunoprecipitation, fibroblast, skin fibroblast, PMID 18456659
Map3k7 interacts with Tnfrsf1a (physical association). coimmunoprecipitation, embryonic fibroblast cell line, PMID 19150425
Map3k7 physically associates with Map3k7 (physical association). affinity chromatography technology, PMID 18635759; affinity chromatography technology, PMID 17384642; anti tag coimmunoprecipitation, epithelial cell, embryonic kidney cell line, PMID 25028512
Map3k7 physically interacts with Bcl10 (physical interaction). coimmunoprecipitation, macrophage, ascites, PMID 16831874
Map3k7 physically interacts with Card11 (physical interaction). anti tag coimmunoprecipitation, lymphocyte, bursa of Fabricius, PMID 16301747; coimmunoprecipitation, spleen, PMID 16301747
Map3k7 physically interacts with Irak1 (physical interaction). coimmunoprecipitation, macrophage, ascites, PMID 16831874
Map3k7 physically interacts with Ksr1 (physical interaction). coimmunoprecipitation, brain, PMID 11741534
Map3k7 physically interacts with Malt1 (physical interaction). coimmunoprecipitation, macrophage, ascites, PMID 16831874
Map3k7 physically interacts with Map3k3 (physical interaction). fluorescent resonance energy transfer, kidney cell line, PMID 18206350; anti tag coimmunoprecipitation, kidney cell line, PMID 18206350
Map3k7 physically interacts with Skil (physical interaction). two hybrid, PMID 17276978; enzymatic study, PMID 17276978
Map3k7 physically interacts with Smad2 (physical interaction). coimmunoprecipitation, kidney cell line, PMID 15911626
Map3k7 physically interacts with Smad3 (physical interaction). coimmunoprecipitation, kidney cell line, PMID 15911626
Map3k7 physically interacts with Smad4 (physical interaction). coimmunoprecipitation, kidney cell line, PMID 15911626
Map3k7 physically interacts with Smad5 (physical interaction). coimmunoprecipitation, kidney cell line, PMID 15911626
Map3k7 physically interacts with Tab1 (physical interaction). anti tag coimmunoprecipitation, kidney cell line, PMID 18206350
Map3k7 physically interacts with Tgfbr2 (physical interaction). coimmunoprecipitation, skeletal muscle myoblast, myoblast cell line, PMID 16360132; anti tag coimmunoprecipitation, kidney cell line, PMID 16360132
Map3k7 physically interacts with Tnfrsf1a (physical interaction). coimmunoprecipitation, embryonic fibroblast cell line, PMID 15175328
Map3k7 physically interacts with Traf2 (physical interaction). coimmunoprecipitation, epithelial cell, breast adenocarcinoma cell line, PMID 17384642
Map3k7 physically interacts with Trim30a (physical interaction). anti tag coimmunoprecipitation, kidney cell line, PMID 18345001; coimmunoprecipitation, macrophage, ascites, PMID 18345001
Phosphorylation of Map3k7 by PRKACA (phosphorylation reaction; PRKACA as enzyme, Map3k7 as enzyme target). protein kinase assay, PMID 25028512
Phosphorylation of Map3k7 by PRKX (phosphorylation reaction; PRKX as enzyme, Map3k7 as enzyme target). protein kinase assay, PMID 25028512
Phosphorylation of Ikbkb by Map3k7 (phosphorylation; Map3k7 as enzyme, Ikbkb as enzyme target). in-gel kinase assay, PMID 16301747
RIPK2 physically interacts with Map3k7 (physical interaction). anti tag coimmunoprecipitation, fibroblast, embryonic fibroblast cell line, PMID 18079694
Ripk2 physically interacts with Map3k7 (physical interaction). coimmunoprecipitation, macrophage, ascites, PMID 17947236
SKIL physically interacts with Map3k7 (physical interaction). anti tag coimmunoprecipitation, kidney cell line, PMID 17276978
SMAD6 physically interacts with Map3k7 (physical interaction). coimmunoprecipitation, hybridoma cell line, PMID 10748100
Smad1 physically interacts with Map3k7 (physical interaction). coimmunoprecipitation, kidney cell line, PMID 15911626; pull down, PMID 19536134
TAB2 physically interacts with Map3k7 (physical interaction). anti tag coimmunoprecipitation, kidney cell line, PMID 17158449; gst pull down, PMID 17158449; isothermal titration calorimetry, PMID 17158449; pull down, PMID 10882101
TIPRL interacts with Map3k7 (physical association). anti tag coimmunoprecipitation, epithelial cell, embryonic kidney cell line, PMID 18456659
Tab2 interacts with Map3k7 (physical association). pull down, PMID 17158449; anti bait coimmunoprecipitation, PMID 17158449; anti tag coimmunoprecipitation, PMID 17158449; anti bait coimmunoprecipitation, fibroblast, dermis, PMID 19955178; affinity chromatography technology, PMID 19955178; affinity chromatography technology, PMID 17384642
Tab2 physically interacts with Map3k7 (physical interaction). coimmunoprecipitation, fibroblast, connective tissue, PMID 17158449
Tab3 interacts with Map3k7 (physical association). anti bait coimmunoprecipitation, fibroblast, dermis, PMID 19955178; affinity chromatography technology, PMID 19955178; affinity chromatography technology, PMID 17384642
Traf6 interacts with Map3k7 (physical association). coimmunoprecipitation, epithelial cell, hepatocyte, PMID 18922473; affinity chromatography technology, PMID 19898473; affinity chromatography technology, PMID 22649194; affinity chromatography technology, PMID 18635759; affinity chromatography technology, PMID 22637723; anti bait coimmunoprecipitation, Macrophage, PMID 22057290; affinity chromatography technology, PMID 23960234; affinity chromatography technology, PMID 24558484